# CLK3
Organism: Homo sapiens
Identifier: P49761
Protein name: Dual specificity protein kinase CLK3

Regulation collected from pathway and interaction resources:
- CLK2 (Dual specificity protein kinase CLK2) acts on CLK3 [HINT, HPRD, HuRI, IntAct, PhosphoPoint, SPIKE; PMID 33961781, 34133714, 16189514, 21516116, 25416956, 32296183]
- Signalling regulators without a cited paper, each acts on CLK3: CHEK1 [HPRD, PhosphoSite, iPTMnet, phosphoELM]
- Signalling regulators without a cited paper, each activates CLK3: MAPK1 [PhosphoNetworks, Wang]
- AR (Androgen receptor) represses transcription of CLK3 [SIGNOR, TRRUST, DoRothEA confidence D; PMID 16281084]
- MYC (Myc proto-oncogene protein) induces transcription of CLK3 [SIGNOR; PMID 32453420]
- hsa-miR-144-3p targets the mRNA of CLK3 [miRTarBase; PMID 31807004]
- Binding partners, no direction known: CLASRP [HINT, HuRI, IntAct; PMID 32707033, 32296183]; CLK3 [HINT, HuRI, IntAct; PMID 29723265, 32787076, 25416956, 32296183]; HOXB6 [HuRI, IntAct; PMID 25416956, 32296183]; HOXB7 [HuRI, IntAct; PMID 25416956, 32296183]; OAS2 [HuRI, IntAct; PMID 25416956, 31515488]; RNPS1 [HINT, HuRI, IntAct; PMID 32707033, 33961781, 32296183]; SDCBP [HuRI, IntAct; PMID 25416956, 32296183]; SNIP1 [HINT, HuRI, IntAct; PMID 33961781, 32296183]; SRPK2 [HINT, IntAct; PMID 23602568, 32707033, 33961781, 34133714, 25416956]; SRSF10 [HINT, HuRI, IntAct; PMID 33961781, 32296183]; SRSF3 [HINT, HuRI, IntAct; PMID 33961781, 32296183]; SRSF8 [HINT, HuRI; PMID 33961781, 34133714]; TRA2B [HINT, HuRI, IntAct; PMID 32707033, 33961781, 32296183]

Intercellular roles and location: intracellular, receptor